Reaction: 3-Dehydroteasterone (MNXM734863) = Teasterone (MNXM740747)
Not balanced or not checked.
Compounds:
- 3-Dehydroteasterone (MNXM734863; keggC:C15792), C28H46O4, charge 0, SMILES CC(C)[C@H](C)[C@@H](O)[C@H](O)[C@@H](C)[C@H]1CCC2[C@@H]3CC(=O)[C@H]4CC(=O)CC[C@]4(C)[C@H]3CC[C@@]21C
- Teasterone (MNXM740747; keggC:C15791), C28H48O4, charge 0, SMILES CC(C)[C@H](C)[C@@H](O)[C@H](O)[C@@H](C)[C@H]1CCC2[C@@H]3CC(=O)[C@H]4C[C@@H](O)CC[C@]4(C)[C@H]3CC[C@@]21C

The same reaction in each source database:
- KEGG: Teasterone <=> 3-Dehydroteasterone

Names: teasterone:brassinosteroid C3-oxidoreductase
EC numbers: 1.14.-.-
Source identifiers: KEGG R07444
MetaNetX MNXR149920
